Regulon: MetR regulon
Organism: Ralstonia pickettii 12J
Source: RegPrecise 3
Regulator type: Transcription factor
Size: 2 genes in 2 operons
Method: comparative genomics reconstruction; positions are relative to the first gene's start codon
Biological process: Methionine biosynthesis
Effector: Homocysteine
Regulator family: LysR
Regulator locus tag: Rpic_4541
Regulog: MetR - Ralstonia

Regulated operons:
- metE. Site: TATGAATTGAATTCAAA at -105 (score 5.9). Genes: metE (Rpic_4542): 5-methyltetrahydropteroyltriglutamate--homocysteine methyltransferase (EC 2.1.1.14).
- metR. Site: TTTGAATTCAATTCATA at -32 (score 5.9). Genes: metR (Rpic_4541): Homocysteine-responsive transcriptional regulator of methionine metabolism, LysR family.
